Sperm motility enabled by lpgat1 Drer
Organism: Danio rerio
Type: Gene Ontology causal activity model
Gene products: lpgat1

Activities:
1. activity of lpgat1 [mutant phenotype: PMID 35508627]
   is causally upstream of or within flagellated sperm motility [mutant phenotype: PMID 35508627]